Pathway figure: Emergence of MUC1 in Mammals for Adaptation of Barrier Epithelia
Paper: Emergence of MUC1 in Mammals for Adaptation of Barrier Epithelia. Donald W. Kufe. Cancers (Basel). 2022 Oct;14(19):4805. PMC9564314, F9
Possible Homo sapiens genes, matched automatically to the figure's text: SRC, PDGFRB, EGFR, GRB2

Caption: Targeting the MUC1-C extracellular and cytoplasmic domains for disruption of auto-inductive nodes and elimination of CSCs. (A). Antibody 3D1 generated against the MUC1-C/ED alpha-3 helix has been developed for (i) allogeneic CAR T cells that are under clinical evaluation, and (ii) ADCs that are being advanced with IND-enabling studies by the NCI NExT Program. MUC1-C forms complexes with EGFR at the cell membrane that are mediated by galectin-3 []. In this way, MUC1-C contributes to EGFR activation and resistance to EGFR inhibitors []. Antibodies generated against the alpha-4 helix are being developed to block the MUC1-C/ED interaction with galectin-3 and thereby inhibit constitutive MUC1-C-driven RTK activation. (B). The MUC1-C/CD CQC motif is necessary for MUC1-C homodimerization and function as an oncoprotein. Targeting the MUC1-C CQCRRKN region with the GO-203 inhibitor blocks interactions with TCF4 [], TAK1 [] and JAK1 []. GO-203 treatment also inhibits the interactions of MUC1-C with STAT3 [] and NF-κB []. As a result, targeting the MUC1-C CQC motif disrupts auto-induction of MUC1-C NODES 1–3. Ongoing work is addressing another MUC1-C node that may be of importance for RTK→RAS signaling in cancer. In this regard, MUC1-C forms complexes with effectors of the RTK→RAS pathway that include PI3K [], SHC, PLCγ and GRB2/SOS [].
